Organism: Homo sapiens
Category: Metabolic

Description
Metabolites of Telaprevir are predicted with biotransformer.

Proteins
Cytochrome P450 3A4 (CYP3A4, P08684)

Compounds and other labels in the diagram
Liver; Telaprevir

References
PMID 35536252

Pathway: Telaprevir Predicted Metabolism Pathway new (PW176144)